ERP29 (endoplasmic reticulum protein 29)
Signalling relations curated in SPIKE. Organism: Homo sapiens.

- Interacts with: HSPA5 (IP) [PMID 16713569]; HLA-B (Y2H) [PMID 17145710, 17353931]; H2AX (IP) [PMID 20000738]; UBQLN4 (IP) [PMID 16713569]; IKBKE (Y2H) [PMID 17145710, 17353931]; MCC (Y2H) [PMID 17145710]